enabled by BPH1 Scer
Organism: Saccharomyces cerevisiae S288C
Type: Gene Ontology causal activity model
Gene products: ATG8, BPH1

Activities in causal order:
1. small GTPase binding, enabled by BPH1 [PMID 35343566]
   occurs in: late endosome [PMID 35343566]
   part of: endocytosis [PMID 35343566]

2. activity of BPH1 [PMID 35343566]
   is causally upstream of or within step 3 (protein lipidation) [PMID 35343566]

3. protein lipidation
   input: ATG8 [PMID 35343566]
   occurs in: late endosome [PMID 35343566]
   part of: autophagy [PMID 35343566]